# tagatose-6-phosphate kinase
EC 2.7.1.144
Class: Transferases > Transferring phosphorus-containing groups > Phosphotransferases with an alcohol group as acceptor
Systematic name: ATP:D-tagatose-6-phosphate 1-phosphotransferase

Reaction:
* ATP + D-tagatose 6-phosphate = ADP + D-tagatose 1,6-bisphosphate

Reactions in KEGG:
* D-Tagatose 6-phosphate + ATP <=> D-Tagatose 1,6-bisphosphate + ADP (R03236)

Substrates:
* ATP; D-tagatose 6-phosphate

Products:
* ADP; D-tagatose 1,6-bisphosphate

Pathways:
* Galactose metabolism (map00052)
* Metabolic pathways (map01100)

Orthologs:
* tagatose 6-phosphate kinase (lacC, K00917)

History:
* EC 2.7.1.144 created 1999

References:
* Nobelmann B and Lengeler JW. Sequence of the gat operon for galactitol utilization from a wild-type strain EC3132 of Escherichia coli. Biochim Biophys Acta 1262:69-72 (1995) PMID:7772602
